Caption: PAN (vitamin B5) and CoA biosynthesis pathway. T. gondii can de novo–synthesize or uptake PAN and subsequently convert it into CoA within the parasite. The bifunctional enzyme for PAN synthesis is shown in blue. FS for the enzymes are color-coded (in circles). BCAT, branched-chain amino acid transaminase; HMT, hydroxymethyltransferase; PPCL, phosphopantetheine-cysteine ligase; PPCD, phosphopantothenoylcysteine decarboxylase; PPAT, pantetheine-phosphate adenylyl transferase.
Paper: Vitamin and cofactor acquisition in apicomplexans: Synthesis versus salvage. Aarti Krishnan, et al. J Biol Chem. 2020 Jan 17;295(3):701-714. PMC6970920, F4
Pathway figure: PAN (vitamin B5) and CoA biosynthesis pathway
